A mathematical model

Compartments: extracellular (size 0.00024) GO:0005576; cytosol (size 2.4e-06) GO:0005829

Species
- GLUCex [extracellular]: symbol GLCo; initial 0; KEGG C00293; CHEBI:17234
- ETHANOLex [extracellular]: symbol species_1; initial 0
- GLUCcy [cytosol]: symbol GLCi; initial 1e+06; KEGG C00293; CHEBI:17234
- GLUC6P [cytosol]: symbol G6P; initial 1815; KEGG C00668; CHEBI:17665
- bPG [cytosol]: symbol BPG; initial 4; KEGG C00236; CHEBI:16001
- P3G [cytosol]: initial 2774; KEGG C00197; CHEBI:17794
- P2G [cytosol]: initial 230; KEGG C00631; CHEBI:17835
- PEP [cytosol]: initial 66; CHEBI:18021; KEGG C00074
- PYR [cytosol]: initial 935; KEGG C00022; CHEBI:15361
- ACET [cytosol]: symbol ACE; initial 48; KEGG C00084; CHEBI:15343
- NAD [cytosol]: initial 1518; KEGG C00003; CHEBI:15846
- NADH [cytosol]: initial 2982; KEGG C00004; CHEBI:16908
- CO2 [cytosol]: initial 180; fixed; KEGG C00011; CHEBI:16526
- ETHANOLcy [cytosol]: symbol ETOH; initial 100; KEGG C00469; CHEBI:16236
- ATP [cytosol]: initial 1671; KEGG C00002; CHEBI:15422
- ADP [cytosol]: initial 1313; KEGG C00008; CHEBI:16761
- PGLACTON [cytosol]: symbol species_2; initial 239
- PGLUCONATE [cytosol]: symbol species_3; initial 268
- KDPG [cytosol]: symbol species_4; initial 920
- GAP [cytosol]: symbol species_5; initial 354
- AMP [cytosol]: symbol species_6; initial 516

Reactions
1. 2 Glukcokinase: GLUCcy [cytosol] + ATP [cytosol] <=> GLUC6P [cytosol] + ADP [cytosol]
   modifiers: GLUC6P [cytosol], GLUCcy [cytosol], ATP [cytosol], ADP [cytosol]
   rate = cytosol * function_1(Vf, KmGLUCcy, KmATP, G6P, KiGLUC6P, GLCi, ATP, ADP, Keq, KmGLUC6P, KmADP)
   with Vf = 300, KmGLUCcy = 220, KmATP = 800, KiGLUC6P = 15000, Keq = 450, KmGLUC6P = 2607.74, KmADP = 2458.33
   EC 2.7.1.2, KEGG R00299, Reactome REACT_1318
   Reaction Altintas et.al. 2006 Km Values Scopes et al 1985/1997 KmNAD 210 KmG-6-P 170 Vmax Ingram et al 1987 Vmax (1500- 6000)
2. 7 Glyceraldehyde 3-phosphate dehydrogenase: GAP [cytosol] + NAD [cytosol] <=> bPG [cytosol] + NADH [cytosol]
   modifiers: GAP [cytosol], NAD [cytosol], bPG [cytosol], NADH [cytosol]
   rate = cytosol * function_2(Vf, KmGAP, KmNAD, species_5, NAD, BPG, NADH, Keq, KmNADH, KmbPG)
   with Vf = 900, KmGAP = 292, KmNAD = 132.638, Keq = 0.04, KmNADH = 106.747, KmbPG = 8.82205
   EC 1.2.1.12, KEGG R01061, Reactome REACT_1847
   Vf vērtība no Osman et al 1987, Vr aprēķināts izmantojot Pawluk et. al un Altintas (Jāprecizē.) Km vērtības no Altintas Teusink 2000 Km vērtības, Izteiksme arī, Sekvence līdzīgas Sacharomyces un Zymomonas. >YGR192C_FostersB TDH3 ORF Verified [Sc strain FostersB] Glyceraldehyde-3-phosphate dehydrogenase, isozyme 3, involved in glycolysis and gluconeogenesis; tetramer that catalyzes the reaction of glyceraldehyde-3-phosphate to 1,3 bis-phosphoglycerate; detected in the cytoplasm and cell wall Length = 333 Score = 293.0 bits (818), Expect = 6.1e-82, P = 6.1e-82 Identities = 171/335 (51%), Positives = 225/335 (67%), Gaps = 7/335 (2%) Query: 3 VKVAINGFGRIGRLAARAILSRPDSGLELVTIND-LGSVEGNAFLFKRDSAHGTYPGTVT 61 V+VAINGFGRIGRL R LSRP+ +E+V +ND + + A++FK DS HG Y G V+ Sbjct: 2 VRVAINGFGRIGRLVMRIALSRPN-
3. 8 Phosphoglycerate kinase: bPG [cytosol] + ADP [cytosol] <=> P3G [cytosol] + ATP [cytosol]
   modifiers: bPG [cytosol], ADP [cytosol], P3G [cytosol], ATP [cytosol]
   rate = cytosol * function_3(Vf, KmbPG, KmADP, BPG, ADP, P3G, ATP, Keq, KmP3G, KmATP)
   with Vf = 900, KmbPG = 4.48713, KmADP = 517.458, Keq = 3000, KmP3G = 1500, KmATP = 1100
   EC 2.7.2.3, KEGG R01512, Reactome REACT_1771
   Teusink 2000 Izteiksme Km vērtības, Altintas 2005 Vf Ingram Osman 1987 Fig4. Sekvence līdzīga Sacharomyces un Zymomonas. >YCR012W_AWRI796 PGK1 ORF Verified [Sc strain AWRI796] 3-phosphoglycerate kinase, catalyzes transfer of high-energy phosphoryl groups from the acyl phosphate of 1,3-bisphosphoglycerate to ADP to produce ATP; key enzyme in glycolysis and gluconeogenesis Length = 417 Score = 240.2 bits (668), Expect = 4.8e-66, P = 4.8e-66 Identities = 157/409 (38%), Positives = 221/409 (54%), Gaps = 22/409 (5%) Query: 5 TLDDIGDVKGKRVLVREDLNVPMDGDRVTDDTRLRAAIPTVNELAEKGAKVLILA-HFGR 63 ++ D+ D+K KRV +R D NVP+DG ++T + R+ AA+PT+ + E + ++LA H GR Sbjct: 8 SVQDL-DLKDKRVFIRVDFNVPLDGKKITSNQRIVAALPTIKYVLEHHPRYVVLASHLGR 66 Query: 64 PKGQPNPEMSLARIKDALAGVLGRPVHFINDIKGEAAAKAVDALNPGAVALLENTRFYAG 123 P G+
4. 9 Phosphoglycerate mutase: P3G [cytosol] <=> P2G [cytosol]
   modifiers: P3G [cytosol], P2G [cytosol]
   rate = cytosol * function_4(Vf, KmP3G, P3G, P2G, KeqPGM, KmP2G)
   with Vf = 3600, KmP3G = 1100, KeqPGM = 0.2, KmP2G = 27.5065
   EC 5.4.2.1, KEGG R01518, Reactome REACT_576
   Teusink 2000 Izteiksme Km 3PG, Pawluk et.al. (1986) bet Km 2PG Assumed Pawluk et.al. (1986) Vf Ingram Osman 1987 Fig4. līdzīgas kā Teusink modelim. Sekvence līdzīga Sacharomyces un Zymomonas. Length = 248 Score = 231.8 bits (644), Expect = 1.7e-63, P = 1.7e-63 Identities = 125/230 (54%), Positives = 160/230 (69%), Gaps = 4/230 (1%) Query: 1 MPTLVLSRHGQSEWNLENRFTGWWDVNLTEQGVQEATAGGKALAEKGFEFDIAFTSVLTR 60 MP LVL RHGQSEWN +N FTGW DV L+ +G QEA G+ L EK D+ +TS L+R Sbjct: 1 MPKLVLVRHGQSEWNEKNLFTGWVDVKLSAKGQQEAARAGELLKEKKVYPDVLYTSKLSR 60 Query: 61 AIKTTNLILEAGKTLWVPTEKDWRLNERHYGGLTGLNKAETAAKHGEEQVHIWRRSYDVP 120 AI+T N+ LE LW+P + WRLNERHYG L G +KAET K GEE+ + +RRS+DVP Sbjct: 61 AIQTANIALEKADRLWIPVNRSWRLNERHYGDLQGKDKAETLKKFGEEKFNTYRRSFDVP 120 Query: 121 PPPMEKGSKFDLSGDRRYDGVK---IPETESLKDTVARVLPYWEERI
5. _10 Enolase: P2G [cytosol] <=> PEP [cytosol]
   modifiers: P2G [cytosol], PEP [cytosol]
   rate = cytosol * function_5(Vf, P2G, PEP, Keq, KmP2G, KmPEP)
   with Vf = 450, Keq = 4, KmP2G = 80, KmPEP = 167.003
   EC 4.2.1.11, KEGG R00658, Reactome REACT_1400
   Teusink 2000 Izteiksme Km 2-PG Pawluk et.al. (1986) KM PEP Pēc proporcijas no Teusink izrēķināts. Vf Ingram Osman 1987 Fig4. Sekvence līdzīga Sacharomyces un Zymomonas. >YHR174W_LalvinQA23 ENO2 ORF Verified [Sc strain LalvinQA23] Enolase II, a phosphopyruvate hydratase that catalyzes the conversion of 2-phosphoglycerate to phosphoenolpyruvate during glycolysis and the reverse reaction during gluconeogenesis; expression is induced in response to glucose Length = 438 Score = 356.7 bits (999), Expect = 4.0e-101, P = 4.0e-101 Identities = 220/435 (50%), Positives = 284/435 (65%), Gaps = 20/435 (4%) Query: 3 AIVSIHGRQVVDSRGNPTVEVDVTLEDGSFGRAAVPSGASTGVHEAVELRDGDKTRWGGK 62 A+ ++ R V DSRGNPTVEV++T E G F R+ VPSGASTGVHEA+E+RD DK++W GK Sbjct: 2 AVSKVYARSVYDSRGNPTVEVELTTEKGVF-RSIVPSGASTGVHEALEMRDEDKSK
6. _11 Pyruvate kinase: PEP [cytosol] + ADP [cytosol] <=> PYR [cytosol] + ATP [cytosol]
   modifiers: PEP [cytosol], ADP [cytosol], PYR [cytosol], ATP [cytosol]
   rate = cytosol * function_6(Vf, KmPEP, KmADP, PEP, ADP, PYR, ATP, Keq, KmPYR, KmATP)
   with Vf = 1350, KmPEP = 80, KmADP = 170, Keq = 5000, KmPYR = 78.1046, KmATP = 502.559
   EC 2.7.1.40, KEGG R00200, Reactome REACT_1911
   Teusink 2000 Izteiksme Km ņemts no Teusink Pawluk et.al. un rēķināts pēc Km proporcijas no Teusink. Vf Ingram Osman 1987 Fig4. (Kaut gan 4 grafikā ir kļūda un tik pat labi Vmax ir GAP dehidrogenāzei) Sekvence līdzīga Sacharomyces un Zymomonas. >YAL038W_AWRI1631 CDC19 ORF Verified [Sc strain AWRI1631] Pyruvate kinase, functions as a homotetramer in glycolysis to convert phosphoenolpyruvate to pyruvate, the input for aerobic (TCA cycle) or anaerobic (glucose fermentation) respiration Length = 501 Score = 223.0 bits (619), Expect = 7.4e-61, P = 7.4e-61 Identities = 162/483 (33%), Positives = 245/483 (50%), Gaps = 24/483 (4%) Query: 10 RKVRVVSTLGPASSTAEQIRDRFLAGADVFRINMSHGTHDEKKVIVDNIRALEKEF-NRP 68 R+ ++ T+GP ++ E + AG ++ R+N SHG+++ K ++DN R E+ + RP Sbjct: 19 RRTSIIGTIGPKTNNPETLVALRKAGLNIVRMNF
7. _12 Pyruvate decarboxylase: PYR [cytosol] => ACET [cytosol] + CO2 [cytosol]
   modifier: PYR [cytosol]
   rate = cytosol * function_7(Vmax, PYR, KmPYR)
   with Vmax = 840, KmPYR = 400
   EC 4.1.1.1, KEGG R00224
   Reakcija Altintas Km Bringer Meyer et.al. 1986 Vmax Osman Ingram 1987 Sekvence nedaudz līdzīga Sacharomyces un Zymomonas >YLR044C_PW5 PDC1 ORF Verified [Sc strain PW5] Major of three pyruvate decarboxylase isozymes, key enzyme in alcoholic fermentation, decarboxylates pyruvate to acetaldehyde; subject to glucose-, ethanol-, and autoregulation; involved in amino acid catabolism Length = 564 Score = 182.8 bits (505), Expect = 8.9e-49, P = 8.9e-49 Identities = 147/568 (25%), Positives = 243/568 (42%), Gaps = 18/568 (3%) Query: 4 TVGTYLAERLVQIGLKHHFAVAGDYXXXXXXXXXXXXXMEQVYCCNELNCGFSXXXXXXX 63 T+G YL ERL Q+ + F + GD+ M NELN ++ Sbjct: 5 TLGKYLFERLKQVNVNTVFGLPGDFNLSLLDKIYEVEGMRWAGNANELNAAYAADGYARI 64 Query: 64 XXXXXXVVTYSVGALSAFDAIGGAYAENLPVILISGAPNNNDXXXXXXXXXXXXKTDYHY 123 + T+ VG LSA + I G+YAE+
8. 1 Glucose transport: GLUCex [extracellular] => GLUCcy [cytosol]
   modifiers: GLUCex [extracellular], GLUCcy [cytosol]
   rate = function_8(Vf, KmGLUCex, GLCo, GLCi, Keq, KmGLUCcy)
   with Vf = 0, KmGLUCex = 5000, Keq = 1, KmGLUCcy = 5000
   Reactome REACT_2092, GO:0046323
   Di Marco 1984 DGlucose transport system of Z. mobilis. Km Vmax
9. _13_1 Alcohol dehydrogenase: ACET [cytosol] + NADH [cytosol] <=> NAD [cytosol] + ETHANOLcy [cytosol]
   modifiers: NADH [cytosol], ACET [cytosol], NAD [cytosol], ETHANOLcy [cytosol]
   rate = cytosol * function_9(Vf, NADH, ACE, KiNADH, KmACET, KmNAD, NAD, ETOH, Keq, KmNADH, KiNAD, KmETOH)
   with Vf = 6, KiNADH = 7.6, KmACET = 86, KmNAD = 73, Keq = 10000, KmNADH = 27, KiNAD = 24, KmETOH = 4800
   Reactome REACT_799, EC 1.1.1.2, KEGG R00746
   Reaction Altintas et.al. 2005 Km Kinoshita et. al. 1985 Vmax calculated from Altintas.
10. _14 ATP consumption: ATP [cytosol] => ADP [cytosol]
   modifier: ATP [cytosol]
   rate = cytosol * function_10(V, ATP, KmATP)
   with V = 200, KmATP = 500
   EC 3.6.1.3, GO:0016887
11. 4 Phospogluconolactonase : PGLACTON [cytosol] <=> PGLUCONATE [cytosol]
   modifiers: GLUC6P [cytosol] (lowers the rate), PGLACTON [cytosol], PGLUCONATE [cytosol]
   rate = cytosol * function_11(Vf, KmPGLACTON, G6P, KiGLUC6P, species_2, Keq, species_3, KmPGLUCONAT)
   with Vf = 311, KmPGLACTON = 25, KiGLUC6P = 300, Keq = 6400, KmPGLUCONAT = 351.213
   Scopes et. al. 1985- 6-Phosphogluconolactonase from Zymomonas mobilis Km 20-30 mkM Osman et.al. 1987 - Glucolytic flyx in Zymomonas mobilis:Enzyme and metabolite levels during fermentation. Vmax from 3 reactions 2000 Vmax 950 calculated from Ingram And Altintas
12. 5 6-P-gluconate dehydratase : PGLUCONATE [cytosol] <=> KDPG [cytosol]
   modifiers: P3G [cytosol] (lowers the rate), PGLUCONATE [cytosol]
   rate = cytosol * function_12(Vf, species_3, KmPGLUCONATE, P3G, KiP3G)
   with Vf = 539, KmPGLUCONATE = 50, KiP3G = 2000
   Reaction Altintas, MM, Km, Vmax Scopes Griffith Smith 1984
13. 6 KDPG  aldolase : KDPG [cytosol] <=> GAP [cytosol] + PYR [cytosol]
   modifiers: KDPG [cytosol], GAP [cytosol], PYR [cytosol]
   rate = cytosol * function_13(Vf, species_4, KmKDPG, species_5, PYR, Keq, KmPYR, KmGAP, KiGAP)
   with Vf = 900, KmKDPG = 250, Keq = 1300, KmPYR = 2993.74, KmGAP = 368.638, KiGAP = 2996.41
   Reaction Altintas et. al. 2005 Km Scopes 1983 Vmax - Assumed from Osman Ingram, 1987
14. Ethanol export: ETHANOLcy [cytosol] => ETHANOLex [extracellular]
   modifier: ETHANOLcy [cytosol]
   rate = k1 * ETOH
   with k1 = 0
15. _13_2 Alcohol dehydrogenase: ACET [cytosol] + NADH [cytosol] <=> NAD [cytosol] + ETHANOLcy [cytosol]
   modifiers: NADH [cytosol], ACET [cytosol], NAD [cytosol], ETHANOLcy [cytosol]
   rate = cytosol * function_9(Vf, NADH, ACE, KiNADH, KmACET, KmNAD, NAD, ETOH, Keq, KmNADH, KiNAD, KmETOH)
   with Vf = 642, KiNADH = 18, KmACET = 1300, KmNAD = 110, Keq = 10000, KmNADH = 12, KiNAD = 140, KmETOH = 27000
   Reaction Altintas et.al. 2005 Km Kinoshita et. al. 1985 Vmax calculated from Altintas.
16. 3 Glucose 6-phosphate dehydrogenase: GLUC6P [cytosol] + NAD [cytosol] <=> PGLACTON [cytosol] + NADH [cytosol]
   modifiers: PEP [cytosol] (lowers the rate), ATP [cytosol] (lowers the rate), GLUC6P [cytosol], NAD [cytosol], PGLACTON [cytosol], NADH [cytosol]
   rate = cytosol * function_14(Vf, G6P, KmGLUC6P, NAD, KmNAD, species_2, NADH, Keq, KmPGLACTON, h, KmNADH, PEP, KiPEP, s, ATP, KmATP)
   with Vf = 419, KmGLUC6P = 221.7, KmNAD = 251.8, Keq = 1.4, KmPGLACTON = 2993.82, h = 1.75, KmNADH = 2998.38, KiPEP = 14.1, s = 0.5, KmATP = 1400
17. _15 Adenylate Kinase: 2 ADP [cytosol] <=> ATP [cytosol] + AMP [cytosol]
   modifiers: ADP [cytosol], ATP [cytosol], AMP [cytosol]
   rate = cytosol * function_15(Vf, KADP, ADP, ATP, species_6, Keq, KATP, KAMP)
   with Vf = 150, KADP = 246.626, Keq = 0.5, KATP = 195.812, KAMP = 27.0854

Functions
- function_15(Vf, KADP, ADP, ATP, AMP, Keq, KATP, KAMP) = Vf / KADP^2 * (ADP^2 - ATP * AMP / Keq) / ((1 + ADP / KADP + ATP / KATP) * (1 + ADP / KADP + AMP / KAMP))
- function_8(Vf, KmGLUCex, GLUCex, GLUCcy, Keq, KmGLUCcy) = Vf / KmGLUCex * (GLUCex - GLUCcy / Keq) / (1 + GLUCex / KmGLUCex + GLUCcy / KmGLUCcy)
- function_11(Vf, KmPGLACTON, GLUC6P, KiGLUC6P, PGLACTON, Keq, PGLUCONAT, KmPGLUCONAT) = Vf / (KmPGLACTON * (1 + GLUC6P / KiGLUC6P)) * (PGLACTON - PGLUCONAT / Keq) / (1 + PGLACTON / (KmPGLACTON * (1 + GLUC6P / KiGLUC6P)) + PGLUCONAT / KmPGLUCONAT)
- function_2(Vf, KmGAP, KmNAD, GAP, NAD, bPG, NADH, Keq, KmNADH, KmbPG) = Vf / (KmGAP * KmNAD) * (GAP * NAD - bPG * NADH / Keq) / ((1 + GAP / KmGAP + bPG / KmbPG) * (1 + NAD / KmNAD + NADH / KmNADH))
- function_3(Vf, KmbPG, KmADP, bPG, ADP, P3G, ATP, Keq, KmP3G, KmATP) = Vf / (KmbPG * KmADP) * (bPG * ADP - P3G * ATP / Keq) / ((1 + bPG / KmbPG + P3G / KmP3G) * (1 + ADP / KmADP + ATP / KmATP))
- function_4(Vf, KmP3G, P3G, P2G, KeqPGM, KmP2G) = Vf / KmP3G * (P3G - P2G / KeqPGM) / (1 + P3G / KmP3G + P2G / KmP2G)
- function_12(Vf, PGLUCONATE, KmPGLUCONATE, P3G, KiP3G) = Vf * PGLUCONATE / (KmPGLUCONATE * (1 + P3G / KiP3G)) / (1 + PGLUCONATE / (KmPGLUCONATE * (1 + P3G / KiP3G)))
- function_9(Vf, NADH, ACET, KiNADH, KmACET, KmNAD, NAD, ETOH, Keq, KmNADH, KiNAD, KmETOH) = (Vf * NADH * ACET / (KiNADH * KmACET) - Vf * KmNAD * NAD * ETOH / (Keq * KmNADH * KmACET * KiNAD)) / (1 + NADH / KiNADH + KmNADH * ACET / (KiNADH * KmACET) + NADH * ACET / (KiNADH * KmACET) + NAD / KiNAD + KmNAD * ETOH / (KmETOH * KiNAD) + ETOH * NAD / (KmETOH * KiNAD))
- function_14(Vf, GLUC6P, KmGLUC6P, NAD, KmNAD, PGLACTON, NADH, Keq, KmPGLACTON, h, KmNADH, PEP, KiPEP, s, ATP, KmATP) = Vf * GLUC6P / KmGLUC6P * NAD / (KmNAD * (1 + ATP / KmATP)) * (1 - PGLACTON * NADH / (GLUC6P * NAD * Keq)) * (GLUC6P / KmGLUC6P + PGLACTON / KmPGLACTON)^(h - 1) * (NAD / (KmNAD * (1 + ATP / KmATP)) + NADH / KmNADH)^(h - 1) / (((1 + (PEP / KiPEP)^h) / (1 + s^(4 * h) * (PEP / KiPEP)^h) + (1 + s^(2 * h) * (PEP / KiPEP)^h) / (1 + s^(4 * h) * (PEP / KiPEP)^h)) * ((GLUC6P / KmGLUC6P + PGLACTON / KmPGLACTON)^h + (NAD / (KmNAD * (1 + ATP / KmATP)) + NADH / KmNADH)^h) + (GLUC6P / KmGLUC6P + PGLACTON / KmPGLACTON)^h * (NAD / (KmNAD * (1 + ATP / KmATP)) + NADH / KmNADH)^h)
- function_5(Vf, P2G, PEP, Keq, KmP2G, KmPEP) = Vf / KmP2G * (P2G - PEP / Keq) / (1 + P2G / KmP2G + PEP / KmPEP)
- function_13(Vf, KDPG, KmKDPG, GAP, PYR, Keq, KmPYR, KmGAP, KiGAP) = (Vf * KDPG / KmKDPG - Vf * GAP * PYR / (Keq * KmKDPG)) / (1 + KDPG / KmKDPG + PYR / KmPYR + GAP / KmGAP + KDPG * GAP / (KmKDPG * KiGAP) + PYR * GAP / (KmPYR * KmGAP))
- function_10(V, ATP, KmATP) = V * ATP / (KmATP + ATP)
- function_6(Vf, KmPEP, KmADP, PEP, ADP, PYR, ATP, Keq, KmPYR, KmATP) = Vf / (KmPEP * KmADP) * (PEP * ADP - PYR * ATP / Keq) / ((1 + PEP / KmPEP + PYR / KmPYR) * (1 + ADP / KmADP + ATP / KmATP))
- function_1(Vf, KmGLUCcy, KmATP, GLUC6P, KiGLUC6P, GLUCcy, ATP, ADP, Keq, KmGLUC6P, KmADP) = Vf / (KmGLUCcy * KmATP * (1 + GLUC6P / KiGLUC6P)) * (GLUCcy * ATP - GLUC6P * ADP / Keq) / ((1 + GLUCcy / KmGLUCcy + GLUC6P / KmGLUC6P) * (1 + ATP / (KmATP * (1 + GLUC6P / KiGLUC6P)) + ADP / KmADP))
- function_7(Vmax, PYR, KmPYR) = Vmax * PYR / KmPYR / (1 + PYR / KmPYR)

This is Rutkis2013 - Entner-Doudoroff pathway in Z.mobilis (cell-free) (BioModels MODEL1409050001).

Publication: PMID 24085837

The model corresponds to the Table 4 and the last column of table 5 of publication (PMID: 24085837, DOI: 10.1099/mic.0.071340-0).
Mathematical Definition symbol/abbreviation
Mathematical symbols
Keq Equilibrium constant Ki Inhibition constant Km Affinity constant v Predicted enzyme activities Vf Maximal enzyme activities under saturating substrate and activator conditions, and in the absence of inhibitors h Hill coefficient k Rate constant
Abbreviations
ACET Acetaldehyde ADH Alcohol dehydrogenase AK Adenylate kinase ATPcons ATP consuming reactions bPG 1,3-bisphosphoglycerate ENO Enolase ETOHcy Cytoplasmic ethanol ETOHex Extracellular ethanol ETOHexp Ethanol transport GAP Glyceraldehyde 3-phosphate GAPD Glyceraldehyde 3-phosphate dehydrogenase GF Glucose facilitator GK Glucokinase GLUCcy Cytoplasmic glucose GLUCex Extracellular glucose GLUC6P Glucose 6-phosphate GPD Glucose 6-phosphate dehydrogenase KDPG 2-keto-3-deoxy-6-phosphogluconate KDPGA 2-keto-3-deoxy-6-phosphogluconate aldolase PDC Pyruvate decarboxylase PEP Phosphoenolpyruvate PGD 6-phosphogluconate dehydratase PGK 3-phosphoglycerate kinase PGL 6-phosphogluconolactonase PGLACTON 6-phosphogluconolactone PGLUCONATE 6-phosphogluconate PGM Phosphoglycerate mutase P3G 3-phosphoglycerate P2G 2-phosphoglycerate PYK Pyruvate kinase PYR Pyruvate